AT5G07260, START lipid-binding domain-containing protein (Arabidopsis thaliana)

Lipid-related gene in the LIPID MAPS Proteome Database (LMP011314). Gene ID 830617. UniProt Q84JD1, F4K6M0.

Synonyms: T28J14.200; T28J14_200
Similarity: Contains START domain.
GO function: lipid binding (IEA)
Domains: START_lipid-bd_dom